kalrna (ZFIN:ZDB-GENE-100921-4)
GO-CAM causal activity model. Organism: Danio rerio.

Annotated activities:
- kalrna acts causally upstream of or within hemopoiesis [PMID 25010335]